EC 3.1.1.8: cholinesterase (BRENDA) (part 3 of 26)
Reaction: an acylcholine + H2O = choline + a carboxylate

Reaction and mechanism:
- an acylcholine + H2O = choline + a carboxylate (enzyme is able to stabilize covalent tetrahedral intermediate adduct with substrate); Homo sapiens [Tormos 2005]
- an acylcholine + H2O = choline + a carboxylate (mechanism); Mus musculus, Homo sapiens, Rattus norvegicus, Sus scrofa, Pseudomonas aeruginosa, Canis lupus familiaris, Equus caballus, Pleuronectes platessa [Brown 1981, Masson 2003, Zhan 2003]
- an acylcholine + H2O = choline + a carboxylate (molecular dynamics simulation in aqueous solution, nucleophilic S198 and the various binding subsites in the catalytic cavitiy are readily accessible from the exterior of the protein, the catalytic triad E325/H438/S198 is stablized by presence of a sodium ion); Homo sapiens [Suarez 2005]
- an acylcholine + H2O = choline + a carboxylate (the catalytic residue is Ser198); Homo sapiens [Masson 2007]
- an acylcholine + H2O = choline + a carboxylate (the enzyme follows a mechanism similar to that of a serine protease in which the activated serine attacks the acyl-substrate to form an acyl-enzyme intermediate. The acyl-enzyme intermediate then reacts directly with a water molecule at the active site. Both the acylation and deacylation reactions occur through a tetrahedral intermediate); Equus caballus [Fogle 2016]

Natural substrates and products:
- BChE tetramers from human plasma are associated with proline-rich peptides derived froma cytoplasmic protein, lamellipodin or RAPH1. BChE does exert a toxic effect on cultured neurons; Homo sapiens [Massoulie 2008]
- atypical and usual enzymes differ only in the structure of their anionic site; Homo sapiens [Lockridge 1978]
- butyrylcholine is not a physiological substrate, enzyme may replace acetylcholine esterase in hydrolysing brain acetylcholine in patients with advanced stages of Alzheimer's disease; Homo sapiens [Giacobini 2003]
- butyrylcholinesterase is important in human cocaine metabolism despite its limited ability to hydrolyze this drug, it is a major contributor to cocaine metabolism and detoxification; Homo sapiens [Gao 2008]
- butyrylcholinesterase to acetylcholinesterase ratio in mouse sera decreases from 6:1 in wild-type control to 3:1 in mdx-mice; Mus musculus [Anglister 2008]
- calcium-activated butyrylcholinesterase as a major protective mechanism against suicide inhibition of acetylcholinesterase by organophosphates in this non-neuronal tissue; Homo sapiens [Schallreuter 2007]
- causes a concentration-dependent enhancement of the catalytic activity of trypsin, may assume a regulatory role by interacting with other proteins; Homo sapiens [Darvesh 2001]
- different forms of enzyme, solubilized by different extraction media, are hydrosoluble, detergent-soluble and HIS-soluble; Mus musculus [Medina 1993]
- embryonic butyrylcholinesterase is typically found in cells engaged in proliferation processes; Mus musculus [Sperling 2008]
- enzyme and phosphorylcholine phosphatase coordinately contribute to the breakdown of the corneal epithelial membrane upon infection; Pseudomonas aeruginosa [Domenech 1991]
- enzyme exhibits an amine sensitive aryl acylamidase, AAA, and a metallocarboxypeptidase activity; Platyrrhini [Bhanumathy 1998]
- enzyme is regulated by sex hormones; Mus musculus [Medina 1993]
- enzyme occurs in multiple molecular forms; Trichinella spiralis [DeVos 1992]
- enzyme shows a complex genetic polymorphism; Homo sapiens [Masson 1988]
- feline plasma contains multiple forms of the enzyme; Felis catus [Ecobichon 1974]
- hBChE is primarily involved in neuronal transmission and is a potential bioscavenger of toxic organophosphates to protect acetylcholinesterase; Homo sapiens [Kolarich 2008]
- human atypical butyrylcholinesterase is a variant with an aspartic acid to glycine substitution at position 70; Homo sapiens [Mutero 1992]
- inhibition of BChE, along with the acetylcholinesterase, and restoration of acetylcholine is a therapeutic strategy in treatment of Alzheimer's disease and other forms of dementia; Homo sapiens [Loizzo 2008]
- inhibition of ChE is not lethal; Biomphalaria glabrata, Lumbriculus variegatus [Kristoff 2006]
- limited alpha-chymotrypsin digestion of purified enzyme exhibits cholinesterase, acryl acylamidase, and peptidase activities; Homo sapiens [Rao 1993]
- rat plasma BuChE is increased when pretreated with horse BuChE; Equus caballus [Bajgar 2007]
- relationship between K variant of gene BCHE genotype and butyrylcholinesterase activity in autopsy brain tissue, BuChE activity in temporal cortex is 37% higher in K homozygotes than in wild-type homozygotes, overview; Homo sapiens [Tasker 2008]
- the butyrylcholinesterase detoxifies racemic soman, but to a lower rate and less enantioselective than acetylcholinesterase, EC 3.1.1.7, overview; Homo sapiens [Masson 2008]
- the enzyme is assessed as a marker for liver pathologies, patients with diminished BChE activity do not have increased BChE aryl acylamidase activity, but the overall aryl acylamidase activity is increased, overview; Homo sapiens [Boopathy 2007]
- the enzyme is involved in the morphogenetic processes of neuronal and non-neuronal tissues; Mus musculus [Ko 2007]
- the enzyme participates in neurogenesis and neurite growth in neurons and glia, and prolongates the ThT lag time and reduces the apparent rate of beta-amyloid-fibril formation compared to beta-amyloid alone; Homo sapiens [Podoly 2008]
- acetylcholine + H2O -> choline + acetate; Equus caballus [Rozengart 2010]
- acetylsalicylic acid + H2O -> acetate + salicylate; Homo sapiens [Kolarich 2008]
- acetylthiocholine + H2O -> acetate + thiocholine; Homo sapiens [Gao 2008, Liang 2009, Kolarich 2008]
- acetylthiocholine + H2O -> thiocholine + acetate; Homo sapiens, Lumbricus terrestris, Lumbricus castaneus, Aporrectodea nocturna, Aporrectodea caliginosa, Aporrectodea rosea, Pecten jacobaeus, Biomphalaria glabrata, Lumbriculus variegatus, Equus caballus, Bos taurus [Ngamelue 2007, Rault 2007, Stefano 2008, Kristoff 2006, Basova 2010, Ferre 2018]
- benzoylcholine + H2O -> benzoic acid + choline; Homo sapiens [Kolarich 2008]
- butyrylcholine + H2O -> butyrate + choline; Mus musculus, Homo sapiens, Chironomus riparius, Rattus norvegicus [Dingova 2014, Perez 2013, Masson 2012, Wamser 2013]
- butyrylcholine + H2O -> choline + butyrate; Equus caballus, Homo sapiens, Sus scrofa, Dugesia japonica, Gambusia yucatana, Bos taurus, Sparus aurata, Todarodes pacificus, Berryteuthis magister, Rattus norvegicus, Canis lupus familiaris [Golicnik 2002, Garcia-Ayllon 2001, Saxena 2018, Bhakta 2016, Ali 2018, Hagstrom 2017, Hagstrom 2018, Alkanaimsh 2019, Pope 2015, Fogle 2016, Rodriguez-Fuentes 2016, Dafferner 2017, Kim 2018, Yang 2017, Altaf 2018, Albendin 2017, Larik 2018, Macdonald 2017, Lockridge 2018, Lee 2018, Ferre 2018, Terali 2018, Rozengart 2017, Zorbaz 2018, Kosak 2018]
- butyrylcholine + H2O -> choline + butyrate; further papers [Xiao 2017, Ali 2017, Elsebai 2018, Petrov 2018]
- butyrylthiocholine + H2O -> butyrate + thiocholine; Homo sapiens, Drosophila melanogaster, Oryctolagus cuniculus, Equus caballus, Columba livia, Nippostrongylus brasiliensis, Todarodes pacificus, Musca domestica, Helicoverpa armigera, Triatoma infestans, Locusta migratoria migratorioides, Schizaphis graminum, Berryteuthis magister, Acyrthosiphon pisum, Neogale vison, Delia floralis, Delia antiqua, Coccinella septempunctata, Berryteuthis anonychus, Gonatus kamtschaticus, Eogonatus tinro, Gonatopsis borealis [Gao 2008, Liang 2009, Rozengart 2008, Kolarich 2008]
- butyrylthiocholine + H2O -> butyrate + thiocholine (BuChE activity is decreased in Alzehimer's disease patients compared to healthy persons, overview); Homo sapiens [Stojanov 2009]
- butyrylthiocholine + H2O -> thiocholine + butyrate; Homo sapiens, Rattus norvegicus, Equus caballus, Berryteuthis magister, Pseudopleuronectes yokohamae, Pecten jacobaeus, Biomphalaria glabrata, Lumbriculus variegatus [Ngamelue 2007, Schallreuter 2007, Walsh 2007, Masson 2007, Boopathy 2007, Bajgar 2007, Rozengart 2007, Jung 2007, Stefano 2008, Kristoff 2006, Bartling 2007]
- butyrylthiocholine + H2O -> thiocholine + butyrate (BuChE catalyses the hydrolysis of numerous endogenous substances, including choline esters and the growth hormone secretagogue, octanoyl ghrelin and has an important role in Alzheimers disease); Homo sapiens [Kamal 2007]
- butyrylthiocholine + H2O -> thiocholine + butyrate (the enzyme might be involved in slowing of neurodegeneration in Alzheimers and Parkinsons diseases, overview); Homo sapiens [Groner 2007]
- choline esters + H2O -> ?; Mus musculus, Homo sapiens, Rattus norvegicus, Sus scrofa, Pseudomonas aeruginosa, Canis lupus familiaris, Equus caballus, Pleuronectes platessa [Brown 1981]
- cocaine + H2O -> ecgonine methyl ester + benzoate; Homo sapiens [Geyer 2008, Gao 2008]
- heroin + H2O -> ?; Homo sapiens [Kolarich 2008]
- propionylthiocholine + H2O -> thiocholine + propionate; Pecten jacobaeus [Stefano 2008]

Substrates and products:
- BChE also shows aryl acylamidase activity, i.e. AAA activity, the rate-determining step of which is the acylation, overview; Homo sapiens [Masson 2007]
- BChE hydrolyzes a wider range of esters but preferentially S-butyrylthiocholine iodide (BSCh); Sparus aurata [Albendin 2017]
- BoBChE has 3fold higher activity with butyrylthiocholine than with acetylthiocholine; Bos taurus [Dafferner 2017]
- BuChE reacts stoichiometrically with organophosphosphorus esters, overview; Homo sapiens [Masson 2008]
- PoBChE hydrolyzes acetylthiocholine slightly faster than butyrylthiocholine; Sus scrofa [Saxena 2018]
- butyryl esters are hydrolyzed at a greater rate than propionyl, pentanoyl, valeryl- or acetyl esters; Pseudomonas aeruginosa [Nagasawa 1976]
- butyrylcholinesterase hydrolyzes long chain dicholine esters more rapidly than short chain dicholine esters. The active site of butyrylcholinesterase contains the catalytic residue Ser198 and is deeply buried within the enzyme molecule and there is limited space for binding of large compounds, three-step binding model for hydrolysis of positively charged substrates by BuChE, overview; Homo sapiens [Grigoryan 2008a]
- butyrylthiocholine iodide substrate is incubated with the enzyme and the reaction is terminated by the addition of Ellman's reagent (5,5'-dithiobis(2-nitrobenzoic acid), DTNB), at which point the change in the absorbance at 412 nm is spectroscopically measured; Homo sapiens [Altaf 2018]
- enzyme favors the R-enantiomer; Equus caballus [Primozic 2003]
- hydrolysis of benzoylcholine and its N-alkyl derivatives shows hysteretic pre-steady-state phase of induction. Hysteresis is complex and consists of lag phase superimposed on damped oscillations; Rattus norvegicus [Hrabovska 2006]
- hydrolysis of diverse esters and thioesters with various structures of alkyl bridge between esteric atom and ammonium grouping with common formula R1-(O)-X-CHR2-CHR3-C, and of acylates and thioacylates of ammonium derivatives with common formula R1-(O)-X-R2, and of acetates and thioacetates with various structures of ammonium grouping with common formula CH3C(O)-X-CH2CH2-R, overview; Equus caballus [Rozengart 2008]
- in addition to the hydrolysis of acetylcholine and other esters, acetylcholinesterase and BChE hydrolyze arylacylamides, although at a much lower rate; Homo sapiens [Massoulie 2008]
- in vitro effects of environmental contaminants on enzyme activities, overview; Pecten jacobaeus [Stefano 2008]
- no substrate: butyrylthiocholine; Pseudomonas aeruginosa [Domenech 1991]
- structure-activity relationships and kinetic studies, overview, the enzyme also shows an aryl acylamidase activity, EC 3.5.1.13, whereby it catalyzes the hydrolysis of amides of certain aromatic amines, BuChE shows high activity with larger N-(2-nitrophenyl)alkylamides, the ester and anilide substrates compete for the some catalytic site, no significant hydrolysis of the anilide takes place until the preferred choline ester hydrolysis is completed, overview; Homo sapiens [Darvesh 2006]
- substrate specificities compared to acetylcholinesterase (EC 3.1.1.7) and cocaine esterase (EC 3.1.1.84); Homo sapiens [Kim 2018]
- substrate specificity, overview; Potamopyrgus antipodarum, Valvata piscinalis [Gagnaire 2008]
- the Dugesia japonica enzyme DjChE has intermediate features of acetylcholinesterase (AChE, EC 3.1.1.7) and butyrylcholinesterase (BChE). Two candidate genes, Djche1 and Djche2, are responsible for DjChE activity; Dugesia japonica [Hagstrom 2018]
- the cholinesterase also shows activity with acetylthiocholine, and acetylcholine, cf. EC 3.1.1.7; Todarodes pacificus, Berryteuthis magister [Rozengart 2017]
- the enzyme shows in addition to its esterase activity also aryl acylamidase activity, EC 3.5.1.13, hydrolyzing 2-nitroacetanilide and its trifluoro-derivative, the ratio of the two activities depends on the tissue source and oligomeric state of the enzyme, the aryl acylamidase activity is low for tetramers, but increased for monomeric enzyme, overview; Homo sapiens [Montenegro 2008]
- the observed heavy atom kinetic isotope effects of butyrylcholinesterase-catalyzed hydrolysis of formylthiocholine support a mechanism for both acylation and deacylation where the steps up to and including the formation of the tetrahedral intermediate are at least partially rate determining. The first irreversible step is the product release in acylation; Equus caballus [Fogle 2016]
- the oxoanion hole of enzyme can lower the energy barrier for the acetylcholine hydrolysis significantly more than that for cocaine hydrolysis; Homo sapiens [Gao 2005]
- tissue specificity of enzyme activities with different substrates, overview; Lumbricus terrestris, Aporrectodea nocturna, Aporrectodea caliginosa, Aporrectodea rosea [Rault 2007]
- very bad substratets: butyrylcholine, succinylcholine; Pseudomonas aeruginosa, Pseudomonas aeruginosa Kitasato / ATCC 25102 [Garber 1980]
- (+)-cocaine + H2O -> ?; Homo sapiens [Zhan 2003, Sun 2001, Sun 2002]
- (+/-)-cocaine + H2O -> ?; Homo sapiens [Gao 2005]
- (-)-cocaine + H2O -> ?; Homo sapiens [Sun 2002]
- (-)-cocaine + H2O -> ? (is hydrolyzed less well than (+)-cocaine); Homo sapiens [Zhan 2003, Sun 2001]
- (-)-cocaine + H2O -> ? (unique role of the oxyanion hole G116/G117/A199 in hydrolysis of cocaine, molecular dynamics simulation); Homo sapiens [Gao 2006]
- (-)-cocaine + H2O -> ecgonine methyl ester + benzoate; Homo sapiens [Kim 2018]
- (R)-3-benzoyloxy-1-benzylquinuclidinium bromide + H2O -> ?; Equus caballus [Primozic 2003]
- (R)-3-benzoyloxy-1-methylquinuclidinium iodide + H2O -> ?; Equus caballus [Primozic 2003]
- (S)-3-benzoyloxy-1-benzylquinuclidinium bromide + H2O -> ?; Equus caballus [Primozic 2003]
- (S)-3-benzoyloxy-1-methylquinuclidinium iodide + H2O -> ?; Equus caballus [Primozic 2003]
- (S)-butyrylthiocholine + H2O -> thiocholine + butyrate; Homo sapiens, Canis lupus familiaris [Xiao 2017]
- 2,2,2-trifluoro-N-(2-nitrophenyl)acetamide + H2O -> 2-nitroaniline + trifluoroacetate (a neutral amide); Homo sapiens [Masson 2007]
- 2,6-dichloro-3'-methylindophenylacetate + H2O -> 2,6-dichloro-3'-methylindophenol + acetate; Equus sp. [Rozengart 2002]
- 2,6-dichlorophenolindophenyl acetate + H2O -> ?; Equus caballus [Rozengart 2010, Basova 2010]
- 2,6-dichlorophenolindophenylacetate + H2O -> 2,6-dichlorophenolindophenol + acetate (good substrate); Equus sp. [Rozengart 2002]
- 2,6-dichlorophenolindophenylacetate + H2O -> ?; Todarodes pacificus [Basova 2010]
- 2-nitroacetanilide + H2O -> 2-nitroaniline + acetate (a neutral amide); Homo sapiens [Masson 2007]
- 2-nitrophenyl butyrate -> 2-nitrophenol + butyrate; Homo sapiens [Masson 2001]

References:
[Ecobichon 1974] Ecobichon, D.J. Characterization of the esterases of feline serum (1974), Can. J. Biochem., 52, 1073-1078.
[Nagasawa 1976] Nagasawa, T.; Sugisaki, H.; Tani, Y.; Ogata, K. Purification and characterization of butyrylcholine-hydrolyzing enzyme from Pseudomonas polycolor (1976), Biochim. Biophys. Acta, 429, 817-827.
[Lockridge 1978] Lockridge, O.; La Du, B.N. Comparison of atypical and usual human serum cholinesterase (1978), J. Biol. Chem., 253, 361-366.
[Brown 1981] Brown, S.S.; Kalow, W.; Pilz, W.; Whittaker, M.; Woronick, C.L. The plasma cholinesterase: a new perspective (1981), Adv. Clin. Chem., 22, 1-123.
[Masson 1988] Masson, P.; Laurentie, M. Stability of butyrylcholinesterase: thermal inactivation in water and deuterium oxide (1988), Biochim. Biophys. Acta, 957, 111-121.
[DeVos 1992] DeVos, T.; Dick, T.A. Characterization of cholinesterases from the parasitic nematode Trichinella spiralis (1992), Comp. Biochem. Physiol. C, 103, 129-134.
[Mutero 1992] Mutero, A.; Pralavorio, M.; Simeon, V.; Fournier, D. Catalytic properties of cholinesterase: importance of tyrosine 109 in Drosophila protein (1992), NeuroReport, 3, 39-42.
[Rao 1993] Rao, R.V.; Balasubramanian, A.S. The peptidase activity of human serum butyrylcholinesterase: Studies using monoclonal antibodies and characterization of the peptidase (1993), J. Protein Chem., 12, 103-110.
[Medina 1993] Medina, J.L.; Reinicke, K.; Simpfendrfer, R.; Roa, A.; Oliveros, H.; Bardisa, L.; Rudolph, I. Characterization and distributation of cholinesterase activity in mouse uterine horns: changes in estrous cycle (1993), Comp. Biochem. Physiol. C, 106, 473-478.
[Bhanumathy 1998] Bhanumathy, C.D.; Rao, R.V.; Balasubramanian, A.S. Serum butyrylcholinesterase of non-human primate shows amine sensitive aryl acyl amidase and metallopeptidase activities and characteristics similar to those of the human serum enzyme (1998), Indian J. Biochem. Biophys., 35, 148-156.
[Golicnik 2002] Golicnik, M.; Sinko, G.; Simeon-Rudolf, V.; Grubic, Z.; Stojan, J. Kinetic Model of ethopropazine Interaction with horse serum butyrylcholinesterase and its docking into the active site (2002), Arch. Biochem. Biophys., 398, 23-31.
[Masson 2001] Masson, P.; Xie, W.; Froment, M.T.; Lockridge, O. Effects of mutations of active site residues and amino acids interacting with the W loop on substrate activation of butyrylcholinesterase (2001), Biochim. Biophys. Acta, 1544, 166-176.
[Darvesh 2001] Darvesh, S.; Kumar, R.; Roberts, S.; Walsh, R.; Martin, E. Butyrylcholinesterase-mediated enhancement of the enzymatic activity of trypsin (2001), Cell. Mol. Neurobiol., 21, 285-296.
[Masson 2003] Masson, P.; Nachon, F.; Bartels, C.F.; Froment, M.T.; Ribes, F.; Matthews, C.; Lockridge, O. High activity of human butyrylcholinesterase at low pH in the presence of excess butyrylthiocholine (2003), Eur. J. Biochem., 270, 315-324.
[Primozic 2003] Primozic, I.; Hrenar, T.; Tomic, S.; Meic, Z. Stereoselective hydrolysis of quaternary quinuclidinium benzoates catalyzed by butyrylcholinesterase (2003), Eur. J. Org. Chem., 2003, 295-301.
[Zhan 2003] Zhan, C.G.; Zheng, F.; Landry, D.W. Fundamental reaction mechanism for cocaine hydrolysis in human butyrylcholinesterase (2003), J. Am. Chem. Soc., 125, 2462-2474.
[Sun 2001] Sun, H.; El Yazal, J.; Lockridge, O.; Schopfer, L.M.; Brimijoin, S.; Pang, Y.P. Predicted Michaelis-Menten complexes of cocaine-butyrylcholinesterase. Engineering effective butyrylcholinesterase mutants for cocaine detoxication (2001), J. Biol. Chem., 276, 9330-9336.
[Rozengart 2002] Rozengart, E.V.; Basova, N.E.; Suvorov, A.A.; Khovanskikh, A.E. Indophenol chromogenic substrates of cholinesterases of different origin (2002), J. Evol. Biochem. Physiol., 38, 16-23.
[Sun 2002] Sun, H.; Pang, Y.P.; Lockridge, O.; Brimijoin, S. Re-engineering butyrylcholinesterase as a cocaine hydrolase (2002), Mol. Pharmacol., 62, 220-224.
[Giacobini 2003] Giacobini, E. Cholinesterases: New roles in brain function and in Alzheimer's disease (2003), Neurochem. Res., 28, 515-522.
[Garcia-Ayllon 2001] Garcia-Ayllon, M.S.; Saez-Valero, J.; Munoz-Delgado, E.; Vidal, C.J. Identification of hybrid cholinesterase forms consisting of acetyl- and butyrylcholinesterase subunits in human glioma (2001), Neuroscience, 107, 199-208.
[Hrabovska 2006] Hrabovska, A.; Debouzy, J.C.; Froment, M.T.; Devinsky, F.; Paulikova, I.; Masson, P. Rat butyrylcholinesterase-catalysed hydrolysis of N-alkyl homologues of benzoylcholine (2006), FEBS J., 273, 1185-1197.
[Domenech 1991] Domenech, C.E.; Garrido, M.N.; Lisa, T.A. Pseudomonas aeruginosa cholinesterase and phosphorylcholine phosphatase: two enzymes contributing to corneal infection (1991), FEMS Microbiol. Lett., 66, 131-135.
[Tormos 2005] Tormos, J.R.; Wiley, K.L.; Seravalli, J.; Nachon, F.; Masson, P.; Nicolet, Y.; Quinn, D.M. The reactant state for substrate-activated turnover of acetylthiocholine by butyrylcholinesterase is a tetrahedral intermediate (2005), J. Am. Chem. Soc., 127, 14538-14539.
[Garber 1980] Garber, N.; Nachshon, I. Localization of cholinesterase in Pseudomonas aeruginosa strain K (1980), J. Gen. Microbiol., 117, 279-283.
[Gao 2005] Gao, D.; Zhan, C.G. Modeling effects of oxyanion hole on the ester hydrolysis catalyzed by human cholinesterases (2005), J. Phys. Chem. B, 109, 23070-23076.
[Suarez 2005] Suarez, D.; Field, M.J. Molecular dynamics simulations of human butyrylcholinesterase (2005), Proteins, 59, 104-117.
[Gao 2006] Gao, D.; Zhan, C.G. Modeling evolution of hydrogen bonding and stabilization of transition states in the process of cocaine hydrolysis catalyzed by human butyrylcholinesterase (2006), Proteins, 62, 99-110.
[Darvesh 2006] Darvesh, S.; McDonald, R.S.; Darvesh, K.V.; Mataija, D.; Mothana, S.; Cook, H.; Carneiro, K.M.; Richard, N.; Walsh, R.; Martin, E. On the active site for hydrolysis of aryl amides and choline esters by human cholinesterases (2006), Bioorg. Med. Chem., 14, 4586-4599.
[Ngamelue 2007] Ngamelue, M.N.; Homma, K.; Lockridge, O.; Asojo, O.A. Crystallization and X-ray structure of full-length recombinant human butyrylcholinesterase (2007), Acta Crystallogr. Sect. F, 63, 723-727.
[Schallreuter 2007] Schallreuter, K.U.; Gibbons, N.C.; Elwary, S.M.; Parkin, S.M.; Wood, J.M. Calcium-activated butyrylcholinesterase in human skin protects acetylcholinesterase against suicide inhibition by neurotoxic organophosphates (2007), Biochem. Biophys. Res. Commun., 355, 1069-1074.
[Walsh 2007] Walsh, R.; Martin, E.; Darvesh, S. A versatile equation to describe reversible enzyme inhibition and activation kinetics: modeling beta-galactosidase and butyrylcholinesterase (2007), Biochim. Biophys. Acta, 1770, 733-746.
[Masson 2007] Masson, P.; Froment, M.; Gillon, E.; Nachon, F.; Darvesh, S.; Schopfer, L.M. Kinetic analysis of butyrylcholinesterase-catalyzed hydrolysis of acetanilides (2007), Biochim. Biophys. Acta, 1774, 1139-1147.
[Montenegro 2008] Montenegro, M.F.; Moral-Naranjo, M.T.; de la Cadena, M.P.; Campoy, F.J.; Munoz-Delgado, E.; Vidal, C.J. Human butyrylcholinesterase components differ in aryl acylamidase activity (2008), Biol. Chem., 389, 425-432.
[Gagnaire 2008] Gagnaire, B.; Geffard, O.; Xuereb, B.; Margoum, C.; Garric, J. Cholinesterase activities as potential biomarkers: Characterization in two freshwater snails, Potamopyrgus antipodarum (Mollusca, Hydrobiidae, Smith 1889) and Valvata piscinalis (Mollusca, Valvatidae, Mueller 1774) (2008), Chemosphere, 71, 553-560.
[Boopathy 2007] Boopathy, R.; Rajesh, R.V.; Darvesh, S.; Layer, P.G. Human serum cholinesterase from liver pathological samples exhibit highly elevated aryl acylamidase activity (2007), Clin. Chim. Acta, 380, 151-156.
[Rault 2007] Rault, M.; Mazzia, C.; Capowiez, Y. Tissue distribution and characterization of cholinesterase activity in six earthworm species (2007), Comp. Biochem. Physiol. B, 147B, 340-346.
[Bajgar 2007] Bajgar, J.; Bartosova, L.; Kuca, K.; Jun, D.; Fusek, J. Changes of cholinesterase activities in the rat blood and brain after sarin intoxication pretreated with butyrylcholinesterase (2007), Drug Chem. Toxicol., 30, 351-359.
[Rozengart 2007] Rozengart, E.V.; Basova, N.E.; Suvorov, A.A. How thionphosphonates inhibit activity of different cholinesterases (2007), J. Evol. Biochem. Physiol., 43, 164-173.
[Ko 2007] Ko, S.O.; Kim, T.H.; Lee, H.K.; Lee, J.C.; Cho, E.S. Temporospatial localization of acetylcholinesterase activity in the dental epithelium during mouse tooth development (2007), Life Sci., 81, 1235-1240.
[Jung 2007] Jung, J.H.; Addison, R.F.; Shim, W.J. Characterization of cholinesterases in marbled sole, Limanda yokohamae, and their inhibition in vitro by the fungicide iprobenfos (2007), Mar. Environ. Res., 63, 471-478.
[Groner 2007] Groner, E.; Ashani, Y.; Schorer-Apelbaum, D.; Sterling, J.; Herzig, Y.; Weinstock, M. The kinetics of inhibition of human acetylcholinesterase and butyrylcholinesterase by two series of novel carbamates (2007), Mol. Pharmacol., 71, 1610-1617.
[Kamal 2007] Kamal, M.A.; Klein, P.; Luo, W.; Li, Y.; Holloway, H.W.; Tweedie, D.; Greig, N.H. Kinetics of human serum butyrylcholinesterase inhibition by a novel experimental alzheimer therapeutic, dihydrobenzodioxepine cymserine (2007), Neurochem. Res., 33, 745-753.
[Stefano 2008] Stefano, B.; Ilaria, C.; Silvano, F. Cholinesterase activities in the scallop Pecten jacobaeus: characterization and effects of exposure to aquatic contaminants (2008), Sci. Total Environ., 392, 99-109.
[Kristoff 2006] Kristoff, G.; Guerrero, N.V.; de DAngelo, A.M.; Cochon, A.C. Inhibition of cholinesterase activity by azinphos-methyl in two freshwater invertebrates: Biomphalaria glabrata and Lumbriculus variegatus (2006), Toxicology, 222, 185-194.
[Bartling 2007] Bartling, A.; Worek, F.; Szinicz, L.; Thiermann, H. Enzyme-kinetic investigation of different sarin analogues reacting with human acetylcholinesterase and butyrylcholinesterase (2007), Toxicology, 233, 166-172.
[Grigoryan 2008a] Grigoryan, H.; Halebyan, G.; Lefebvre, B.; Brasme, B.; Masson, P. Mechanism of hydrolysis of dicholine esters with long polymethylene chain by human butyrylcholinesterase (2008), Biochim. Biophys. Acta, 1784, 1818-1824.
[Sperling 2008] Sperling, L.E.; Steinert, G.; Boutter, J.; Landgraf, D.; Hescheler, J.; Pollet, D.; Layer, P.G. Characterisation of cholinesterase expression during murine embryonic stem cell differentiation (2008), Chem. Biol. Interact., 175, 156-160.
[Masson 2008] Masson, P.; Nachon, F.; Broomfield, C.A.; Lenz, D.E.; Verdier, L.; Schopfer, L.M.; Lockridge, O. A collaborative endeavor to design cholinesterase-based catalytic scavengers against toxic organophosphorus esters (2008), Chem. Biol. Interact., 175, 273-280.
[Massoulie 2008] Massoulie, J.; Perrier, N.; Noureddine, H.; Liang, D.; Bon, S. Old and new questions about cholinesterases (2008), Chem. Biol. Interact., 175, 30-44.
[Geyer 2008] Geyer, B.C.; Woods, R.R.; Mor, T.S. Increased organophosphate scavenging in a butyrylcholinesterase mutant (2008), Chem. Biol. Interact., 175, 376-379.
[Gao 2008] Gao, Y.; LaFleur, D.; Shah, R.; Zhao, Q.; Singh, M.; Brimijoin, S. An albumin-butyrylcholinesterase for cocaine toxicity and addiction: catalytic and pharmacokinetic properties (2008), Chem. Biol. Interact., 175, 83-87.
[Anglister 2008] Anglister, L.; Etlin, A.; Finkel, E.; Durrant, A.R.; Lev-Tov, A. Cholinesterases in development and disease (2008), Chem. Biol. Interact., 175, 92-100.
[Stojanov 2009] Stojanov, M.D.; Jovicic, D.M.; Djuric, S.P.; Konjevic, M.M.; Todorovic, Z.M.; Prostran, M.S. Butyrylcholinesterase activity and mortality risk in hemodialysis patients: comparison to hsCRP and albumin (2009), Clin. Biochem., 42, 22-26.
[Loizzo 2008] Loizzo, M.R.; Tundis, R.; Menichini, F.; Menichini, F. Natural products and their derivatives as cholinesterase inhibitors in the treatment of neurodegenerative disorders: an update (2008), Curr. Med. Chem., 15, 1209-1228.
[Liang 2009] Liang, D.; Blouet, J.P.; Borrega, F.; Bon, S.; Massoulie, J. Respective roles of the catalytic domains and C-terminal tail peptides in the oligomerization and secretory trafficking of human acetylcholinesterase and butyrylcholinesterase (2009), FEBS J., 276, 94-108.
[Rozengart 2008] Rozengart, E.V.; Basova, N.E. Thiosubstrates of cholinesterases of different origin (2008), J. Evol. Biochem. Physiol., 44, 12-23.
[Podoly 2008] Podoly, E.; Bruck, T.; Diamant, S.; Melamed-Book, N.; Weiss, A.; Huang, Y.; Livnah, O.; Langermann, S.; Wilgus, H.; Soreq, H. Human recombinant butyrylcholinesterase purified from the milk of transgenic goats interacts with beta-amyloid fibrils and suppresses their formation in vitro (2008), Neurodegener. Dis., 5, 232-236.
[Tasker 2008] Tasker, A.; Ballard, C.G.; Joachim, C.; Warden, D.R.; Okello, E.J.; Perry, R.H.; Khan, N.; Smith, A.D.; Lehmann, D.J.; Perry, E.K. Butyrylcholinesterase K variant associated with higher enzyme activity in the temporal cortex of elderly patients (2008), Neurosci. Lett., 442, 297-299.
[Kolarich 2008] Kolarich, D.; Weber, A.; Pabst, M.; Stadlmann, J.; Teschner, W.; Ehrlich, H.; Schwarz, H.P.; Altmann, F. Glycoproteomic characterization of butyrylcholinesterase from human plasma (2008), Proteomics, 8, 254-263.
[Rozengart 2010] Rozengart, E.; Basova, N. Activatory effect of substrates on the cholinesterase catalysis (2010), Dokl. Biochem. Biophys., 430, 7-10.
[Basova 2010] Basova, N.; Rozengart, E. How various substrates activate the process of enzymatic hydrolysis by different cholinesterases (2010), J. Evol. Biochem. Physiol., 46, 580-584.
[Dingova 2014] Dingova, D.; Leroy, J.; Check, A.; Garaj, V.; Krejci, E.; Hrabovska, A. Optimal detection of cholinesterase activity in biological samples: Modifications to the standard Ellmans assay (2014), Anal. Biochem., 462, 67-75.
[Perez 2013] Perez, J.; Monteiro, M.S.; Quintaneiro, C.; Soares, A.M.; Loureiro, S. Characterization of cholinesterases in Chironomus riparius and the effects of three herbicides on chlorpyrifos toxicity (2013), Aquat. Toxicol., 144-145, 296-302.
[Masson 2012] Masson, P. Time-dependent kinetic complexities in cholinesterase-catalyzed reactions (2012), Biochemistry, 77, 1147-1161.
[Wamser 2013] Wamser, M.N.; Leite, E.F.; Ferreira, V.V.; Delwing-de Lima, D.; da Cruz, J.G.; Wyse, A.T.; Delwing-Dal Magro, D. Effect of hypoxanthine, antioxidants and allopurinol on cholinesterase activities in rats (2013), J. Neural Transm., 120, 1359-1367.
[Saxena 2018] Saxena, A.; Belinskaya, T.; Schopfer, L.M.; Lockridge, O. Characterization of butyrylcholinesterase from porcine milk (2018), Arch. Biochem. Biophys., 652, 38-49 .
[Bhakta 2016] Bhakta, H.K.; Park, C.H.; Yokozawa, T.; Min, B.S.; Jung, H.A.; Choi, J.S. Kinetics and molecular docking studies of loganin, morroniside and 7-O-galloyl-D-sedoheptulose derived from Corni fructus as cholinesterase and beta-secretase 1 inhibitors (2016), Arch. Pharm. Res., 39, 794-805 .
[Ali 2018] Ali, M.Y.; Seong, S.H.; Jung, H.A.; Jannat, S.; Choi, J.S. Kinetics and molecular docking of dihydroxanthyletin-type coumarins from Angelica decursiva that inhibit cholinesterase and BACE1 (2018), Arch. Pharm. Res., 41, 753-764 .
[Hagstrom 2017] Hagstrom, D.; Hirokawa, H.; Zhang, L.; Radic, Z.; Taylor, P.; Collins, E.S. Planarian cholinesterase in vitro characterization of an evolutionarily ancient enzyme to study organophosphorus pesticide toxicity and reactivation (2017), Arch. Toxicol., 91, 2837-2847 .
[Hagstrom 2018] Hagstrom, D.; Zhang, S.; Ho, A.; Tsai, E.S.; Radic, Z.; Jahromi, A.; Kaj, K.J.; He, Y.; Taylor, P.; Collins, E.S. Planarian cholinesterase molecular and functional characterization of an evolutionarily ancient enzyme to study organophosphorus pesticide toxicity (2018), Arch. Toxicol., 92, 1161-1176 .
[Alkanaimsh 2019] Alkanaimsh, S.; Corbin, J.; Kailemia, M.; Karuppanan, K.; Rodriguez, R.; Lebrilla, C.; McDonald, K.; Nandi, S. Purification and site-specific N-glycosylation analysis of human recombinant butyrylcholinesterase from Nicotiana benthamiana (2019), Biochem. Eng. J., 142, 58-67 .
[Pope 2015] Pope, C.; Uchea, C.; Flynn, N.; Poindexter, K.; Geng, L.; Brimijoin, W.S.; Hartson, S.; Ranjan, A.; Ramsey, J.D.; Liu, J. In vitro characterization of cationic copolymer-complexed recombinant human butyrylcholinesterase (2015), Biochem. Pharmacol., 98, 531-539 .
[Fogle 2016] Fogle, E.J.; Marlier, J.F.; Stillman, A.; Gao, X.; Rao, Y.; Robins, L.I. An investigation into the butyrylcholinesterase-catalyzed hydrolysis of formylthiocholine using heavy atom kinetic isotope effects (2016), Bioorg. Chem., 65, 57-60 .
[Rodriguez-Fuentes 2016] Rodriguez-Fuentes, G.; Marin-Lopez, V.; Hernandez-Marquez, E. Cholinesterases in Gambusia yucatana biochemical characterization and its relationship with sex and total length (2016), Bull. Environ. Contam. Toxicol., 97, 776-780 .
[Dafferner 2017] Dafferner, A.J.; Lushchekina, S.; Masson, P.; Xiao, G.; Schopfer, L.M.; Lockridge, O. Characterization of butyrylcholinesterase in bovine serum (2017), Chem. Biol. Interact., 266, 17-27 .
[Kim 2018] Kim, K.; Yao, J.; Jin, Z.; Zheng, F.; Zhan, C.G. Kinetic characterization of cholinesterases and a therapeutically valuable cocaine hydrolase for their catalytic activities against heroin and its metabolite 6-monoacetylmorphine (2018), Chem. Biol. Interact., 293, 107-114 .
[Yang 2017] Yang, S.H.; Sun, Q.; Xiong, H.; Liu, S.Y.; Moosavi, B.; Yang, W.C.; Yang, G.F. Discovery of a butyrylcholinesterase-specific probe via a structure-based design strategy (2017), Chem. Commun. (Camb.), 53, 3952-3955 .
[Altaf 2018] Altaf, A.A.; Hamayun, M.; Lal, B.; Tahir, M.N.; Holder, A.A.; Badshah, A.; Crans, D.C. Ferrocene-based anilides synthesis, structural characterization and inhibition of butyrylcholinesterase (2018), Dalton Trans., 47, 11769-11781 .
[Albendin 2017] Albendin, G.; Arellano, J.M.; Manuel-Vez, M.P.; Sarasquete, C.; Arufe, M.I. Characterization and in vitro sensitivity of cholinesterases of gilthead seabream (Sparus aurata) to organophosphate pesticides (2017), Fish Physiol. Biochem., 43, 455-464 .
[Larik 2018] Larik, F.A.; Shah, M.S.; Saeed, A.; Shah, H.S.; Channar, P.A.; Bolte, M.; Iqbal, J. New cholinesterase inhibitors for Alzheimers disease structure activity relationship, kinetics and molecular docking studies of 1-butanoyl-3-arylthiourea derivatives (2018), Int. J. Biol. Macromol., 116, 144-150 .
[Macdonald 2017] Macdonald, I.R.; Maxwell, S.P.; Reid, G.A.; Cash, M.K.; DeBay, D.R.; Darvesh, S. Quantification of butyrylcholinesterase activity as a sensitive and specific biomarker of Alzheimers disease (2017), J. Alzheimers Dis., 58, 491-505 .
[Lockridge 2018] Lockridge, O.; David, E.; Schopfer, L.M.; Masson, P.; Brazzolotto, X.; Nachon, F. Purification of recombinant human butyrylcholinesterase on Hupresin? (2018), J. Chromatogr. B, 1102-1103, 109-115 .
[Lee 2018] Lee, J.Y. Comparison of efficiency of purification (from human plasma) of a nerve agent adduct of butyrylcholinesterase between the affinity gel method and immunomagnetic separation (2018), J. Chromatogr. Sci., 56, 248-253 .
[Ferre 2018] Ferre, D.M.; Lentini, V.R.; Romano, R.R.; Luduena, H.R.; Jotallan, P.J.; Gorla, N.B.M. Reference values for acetyl and butyrylcholinesterases in cattle under actual management conditions, hepatic and renal function by application of chlorpyrifos (2018), J. Environ. Sci. Health B, 53, 191-198 .
[Terali 2018] Terali, K.; Dalmizrak, O.; Hoti, Q.; Ozer, N. Evaluation of the inhibitory effect of abamectin on mammalian butyrylcholinesterase enzyme kinetic and molecular docking studies (2018), J. Environ. Sci. Health B, 8, 1-6 .
[Rozengart 2017] Rozengart, E.; Yagodina, O.; Basova, N.; Saakov, V. Substrate-inhibitor specificity of cholinesterase and monoamine oxydase from optic ganglia of the pacific squid Todarodes pacificus and commander squid Berryteuthis magister (2017), J. Evol. Biochem. Physiol., 53, 111-122 .
[Zorbaz 2018] Zorbaz, T.; Malinak, D.; Marakovic, N.; Macek Hrvat, N.; Zandona, A.; Novotny, M.; Skarka, A.; Andrys, R.; Benkova, M.; Soukup, O.; Katalinic, M.; Kuca, K.; Kovarik, Z.; Musilek, K. Pyridinium oximes with ortho-positioned chlorine moiety exhibit improved physicochemical properties and efficient reactivation of human acetylcholinesterase inhibited by several nerve agents (2018), J. Med. Chem., 61, 10753-10766 .
[Kosak 2018] Kosak, U.; Brus, B.; Knez, D.; Zakelj, S.; Trontelj, J.; Pislar, A.; Sink, R.; Jukic, M.; Zivin, M.; Podkowa, A.; Nachon, F.; Brazzolotto, X.; Stojan, J.; Kos, J.; Coquelle, N.; Salat, K.; Colletier, J.P.; Gobec, S. The magic of crystal structure-based inhibitor optimization development of a butyrylcholinesterase inhibitor with picomolar affinity and in vivo activity (2018), J. Med. Chem., 61, 119-139 .
[Xiao 2017] Xiao, Q.; Zhou, H.; Wei, H.; Du, H.; Tan, W.; Zhan, Y.; Pistolozzi, M. A new method to characterize the kinetics of cholinesterases inhibited by carbamates (2017), J. Pharm. Biomed. Anal., 144, 175-182 .
[Ali 2017] Ali, M.Y.; Seong, S.H.; Reddy, M.R.; Seo, S.Y.; Choi, J.S.; Jung, H.A. Kinetics and molecular docking studies of 6-formyl umbelliferone isolated from Angelica decursiva as an inhibitor of cholinesterase and BACE1 (2017), Molecules, 22, 1604-1616 .
[Elsebai 2018] Elsebai, M.; Ghabbour, H.; Marzouk, A.; Salmas, R.; Orhan, I.; Senol, F. Amberboin and lipidiol X-ray crystalographic data, absolute configuration and inhibition of cholinesterase (2018), Phytochem. Lett., 27, 44-48 .
[Petrov 2018] Petrov, K.A.; Kharlamova, A.D.; Lenina, O.A.; Nurtdinov, A.R.; Sitdykova, M.E.; Ilyin, V.I.; Zueva, I.V.; Nikolsky, E.E. Specific inhibition of acetylcholinesterase as an approach to decrease muscarinic side effects during myasthenia gravis treatment (2018), Sci. Rep., 8, 304 .